# (Glc)2 (GlcA)1 (LRha)1
KEGG glycan G08108

Properties:
  Mass: 664.6
  Composition: (Glc)2 (GlcA)1 (LRha)1

Cross-references:
  CCSD
  GlyTouCan: G65885JI
  JCGGDB: JCGG-STR013724
